Pathway figure: mTOR transcriptional activity
Paper: Maternal PRKAA1 and EDNRA genotypes are associated with birth weight, and PRKAA1 with uterine artery diameter and metabolic homeostasis at high altitude. Abigail W. Bigham, et al. Physiol Genomics. 2014 Sep 15;46(18):687-697. PMC4166715, F4
Candidate Homo sapiens genes, from OCR of the figure and alias matching: IGF1R, IRS1, PIK3R3, PTEN, PRKCG, PDPK1, MTOR, RICTOR, HIF1A, EIF4B, TSC1, RHEB, RPS6, TSC2, PRKAA2, RRAGA, RRAGB, RRAGD, RRAGC, BRAF, SET, PIK3CB

Caption: mTOR transcriptional activity. Maternal PRKAA1 SNP rs1345778 genotype was associated with the transcriptional activity of 12 genes belonging to the mTOR pathway as defined by the Kyoto Encyclopedia of Genes and Genomes (KEGG). A: transcripts that differed during the 3rd trimester in women with TT vs. GG/GT PRKAA1 SNP rs1345778 genotypes as white rectangles, those that did not differ as shaded rectangles, and functional pathways implicated as rectangles with rounded corners. Specifically, PIK3R3, EIF4EBP1, RHEB, PDPK1, RRAGA, RRAGB transcripts were downregulated, and PIK3CB, PRKAA2, IGF1R, RPS6, VEGFA, PRKCG transcripts were upregulated in women with TT vs. GG/GT rs1345778 genotypes using a nominal P value of <0.05; the hypergeometric probability for 12 genes in the mTOR pathway being differentially expressed is P = 0.002. B: the Affymetrix probe set ID, fold change, direction of change, average expression value, t score, and P value for transcriptional differences for each mTOR pathway gene. The combined P value for transcriptional differences between maternal TT vs. GG/GT rs1345778 genotypes after accounting for the observed correlation among genes is 7.51e-09.
